Pathway: coenzyme F0 biosynthesis
Organism: Archaeoglobus fulgidus (strain ATCC 49558 / DSM 4304 / JCM 9628 / NBRC 100126 / VC-16)

Class: Cofactor biosynthesis

Member: 7,8-didemethyl-8-hydroxy-5-deazariboflavin synthase, gene cofG (AF_0797), UniProt O29461, EC 4.3.1.32
  5-amino-5-(4-hydroxybenzyl)-6-(D-ribitylimino)-5,6-dihydrouracil + S-adenosyl-L-methionine = 7,8-didemethyl-8-hydroxy-5-deazariboflavin + 5'-deoxyadenosine + L-methionine + NH4(+) + H(+) [RHEA:55204]
  Cofactors: [4Fe-4S] cluster
  Function: Catalyzes the radical-mediated synthesis of 7,8-didemethyl-8-hydroxy-5-deazariboflavin from 5-amino-5-(4-hydroxybenzyl)-6-(D-ribitylimino)-5,6-dihydrouracil.
  Evidence for the pathway: by sequence model
Member: 5-amino-6-(D-ribitylamino)uracil--L-tyrosine 4-hydroxyphenyl transferase, gene cofH (AF_0798), UniProt O29460, EC 2.5.1.147
  5-amino-6-(D-ribitylamino)uracil + L-tyrosine + S-adenosyl-L-methionine = 5-amino-5-(4-hydroxybenzyl)-6-(D-ribitylimino)-5,6-dihydrouracil + 2-iminoacetate + 5'-deoxyadenosine + L-methionine + H(+) [RHEA:55200]
  Cofactors: [4Fe-4S] cluster
  Evidence for the pathway: by sequence model
